An enzyme class
Reactions measured:
- NAD+ + Methanol <-> NADH + H+ + Formaldehyde
- NAD+ + Ethanol <-> NADH + H+ + Acetaldehyde

EC 1.1.1.244, methanol dehydrogenase (SABIO-RK enzyme)
Other names: methanol:NAD+ oxidoreductase
Class: Oxidoreductases > Acting on the CH-OH group of donors > With NAD(+) or NADP(+) as acceptor